MIR154: innate immunity interactions
Curated in InnateDB. Organism: Homo sapiens.

- SMAD3 physically associates with MIR154 gene (physical association; MIR154 DNA). chromatin immunoprecipitation assay, fibroblast, lung, PMID 23043088